Category: PCDH
Organism: Homo sapiens
Source: CellChatDB, pathway

Members (53):
- PCDHA1, PCDHA10, PCDHA11, PCDHA12, PCDHA13, PCDHA2, PCDHA3, PCDHA4, PCDHA5, PCDHA6, PCDHA7, PCDHA8, PCDHA9, PCDHAC1, PCDHAC2, PCDHB1, PCDHB10, PCDHB11, PCDHB12, PCDHB13, PCDHB14, PCDHB15, PCDHB16, PCDHB2, PCDHB3, PCDHB4, PCDHB5, PCDHB6, PCDHB7, PCDHB8, PCDHB9, PCDHGA1, PCDHGA10, PCDHGA11, PCDHGA12, PCDHGA2, PCDHGA3, PCDHGA4, PCDHGA5, PCDHGA6, PCDHGA7, PCDHGA8, PCDHGA9, PCDHGB1, PCDHGB2, PCDHGB3, PCDHGB4, PCDHGB5, PCDHGB6, PCDHGB7
- PCDHGC3, PCDHGC4, PCDHGC5